conserved hypothetical protein (PA3431); also called ywbG

Organism: Pseudomonas aeruginosa PAO1
Location: Cytoplasmic Membrane